PIGS, phosphatidylinositol glycan anchor biosynthesis, class S (Homo sapiens)

Lipid-related gene in the LIPID MAPS Proteome Database (LMP000789). Gene ID 94005. UniProt Q8NBL9.

Synonyms: -
Map Location: 17p13.2
Summary: This gene encodes a protein that is involved in GPI-anchor biosynthesis. The glycosylphosphatidylinositol (GPI) anchor is a glycolipid found on many blood cells and serves to anchor proteins to the cell surface. This gene encodes an essential component of the multisubunit enzyme, GPI transamidase. GPI transamidase mediates GPI anchoring in the endoplasmic reticulum, by catalyzing the transfer of fully assembled GPI units to proteins. [provided by RefSeq, Jul 2008]
KEGG pathways: Glycosylphosphatidylinositol(GPI)-anchor biosynthesis; Metabolic pathways
Reactome pathways: Attachment of GPI anchor to uPAR
GO process: attachment of GPI anchor to protein (IEA)
GO component: GPI-anchor transamidase complex (IEA)
Domains: Phosphatidylinositol-glycan biosynthesis class S protein